Phosphoglycerate kinase (gene PGK, UniProt Q6FYN4, HMDBP13025)

Organism: Bartonella quintana str. Toulouse
EC: 2.7.2.3
Domains: PGK (PF00162)

Pathways:
Biosynthesis of amino acids (map01230); Biosynthesis of secondary metabolites (map01110); Carbon metabolism (map01200); glycolysis; Glycolysis / Gluconeogenesis (map00010); Microbial metabolism in diverse environments (map01120)

Gene Ontology:
Biological process: glycolysis
Cellular component: cytoplasm
Molecular function: ATP binding; phosphoglycerate kinase activity

References:
PMID 15210978